CyclinY/CDK16
Type: complex
Organism: Homo sapiens
Identifier: SIGNOR-C540
Members: CDK16, CCNY

Targets:
1. CyclinY/CDK16 (complex) up-regulates the activity of CDK16 by phosphorylation at Ser336; target in CyclinY/CDK16. PMID 32723157
2. CyclinY/CDK16 (complex) up-regulates the activity of PRC1 by phosphorylation at Thr481. PMID 35449080
3. CyclinY/CDK16 (complex) up-regulates the activity of PRKAR1A by phosphorylation at Ser83. PMID 25605337
4. CyclinY/CDK16 (complex) destabilizes CDKN1B by phosphorylation at Ser10. PMID 25205104